stromemycin biosynthetic gene cluster (FunBGCs FBGC00708)

Organism: Talaromyces pinophilus Y-94
Core enzymes: NR-PKS, HR-PKS

Genes, in cluster order
- TCE0_044r17111 (GAM42804.1): polyketide synthase TCE0_044r17111
- TCE0_044r17112 (GAM42805.1): ABC transporter TCE0_044r17112
- TcCGT (TCE0_044f17114; GAM42806.1): glycosyltransferase TcCGT
- TCE0_044f17116 (GAM42807.1): hypothetical protein TCE0_044f17116
- TCE0_044f17118 (GAM42808.1): polyketide synthase TCE0_044f17118

References: PMID 38545685, doi:10.1021/jacs.3c12895